Possible Homo sapiens genes, matched automatically to the figure's text: P4HB, PADI1, PDIA2, FUT1, PRKAA1, PRKAA2, PRKAB1, PRKAB2, PRKAG1, PRKAG2, PRKAG3, SREBF1, NFKB1, GABPA, NFE2L2, JUN, MAPK8, MAPK9, MAPK10, NOX4

Caption: Lipophagy impairment plays a central role in the pathology of MASLD. In hepatocytes, dysfunctional lipophagy leads to an overload of FFAs and lipotoxicity, activating various ROS production pathways. The excess FFAs overwhelm mitochondrial β-oxidation and the tricarboxylic acid (TCA) cycle, causing dysfunction in the electron transport chain (ETC) and ROS leakage. This ROS damages mitochondrial DNA (mtDNA) and proteins, a situation worsened by impaired mitophagy, which hinders the removal of damaged, ROS-generating mitochondria. Simultaneously, lipotoxicity induces ER stress and the unfolded protein response (UPR). This event triggers a ROS-amplifying loop involving NOX4, PDI oxidation, and ERO1α, leading to increased ROS levels and accumulation of misfolded proteins. Impaired reticulophagy exacerbates this stress by failing to clear the damaged ER. The resultant severe oxidative stress activates multiple downstream signaling pathways that drive key features of MASH. These include the activation of hepatic stellate cells (HSCs) leading to fibrogenesis, modulation of AMPK/SREBP1 signaling to enhance lipid accumulation, activation of NF-κB to promote inflammation, impairment of the NRF2 antioxidant response, and activation of the JNK/c-Jun pathway leading to hepatocyte apoptosis. The illustration was mainly supported by these references [101,107,113,116,131]
Paper: Targeting Lipophagy in Liver Diseases: Impact on Oxidative Stress and Steatohepatitis. Jin Seok Hwang, et al. Antioxidants (Basel). 2025 Aug;14(8). PMC12382931, F4
Pathway figure: Lipophagy impairment plays a central role in the pathology of MASLD
